Type: small molecule
Organism: Homo sapiens

Curated causal relations that act on it:
PGM2 (Phosphopentomutase) up-regulates the quantity of [this small molecule] by chemical modification.
  Evidence (PMID 17804405; Homo sapiens): Phosphopentomutase catalyzes the conversion of the nucleoside breakdown products ribose 1-phosphate and deoxyribose 1-phosphate to the corresponding 5-phosphopentoses. The role of phosphopentomutase is to utilize ribose 1-phosphate and deoxyribose 1-phosphate, which are formed by purine nucleoside phosphorylase and uridine phosphorylase. Using catalytic efficiency as a criterion, PGM2 acted more than 10-fold better as a phosphopentomutase (both on deoxyribose 1-phosphate and on ribose 1-phosphate) than as a phosphoglucomutase.

RBKS (Ribokinase) up-regulates the quantity of [this small molecule] by chemical modification.
  Evidence (PMID 25749547; Homo sapiens): Human ribokinase (RK) is a member of the ribokinase family, and is the first enzyme responsible for D-ribose metabolism, since D-ribose must first be converted into D-ribose-5-phosphate to be further metabolized and incorporated into ATP or other high energy phosphorylated compounds.

RPIA (Ribose-5-phosphate isomerase) up-regulates the quantity of [this small molecule] by chemical modification.
  Evidence (PMID 34775382; Homo sapiens): The reversible nonoxidative phase starts with Ru5P that is transformed into ribose-5-phosphate (R5P) by ribulose-5-phosphate isomerase. R5P is an essential component of purine and pyrimidine nucleotides biosynthesis. Ru5P may also be converted into xylulose-5-phosphate by ribulose-5-phosphate-3-epimerase, which was reported to enhance glycolytic flux.

D-ribofuranose (small molecule) up-regulates the quantity of [this small molecule] as its precursor.
  Evidence (PMID 25749547; Homo sapiens): Human ribokinase (RK) is a member of the ribokinase family, and is the first enzyme responsible for D-ribose metabolism, since D-ribose must first be converted into D-ribose-5-phosphate to be further metabolized and incorporated into ATP or other high energy phosphorylated compounds.

D-ribulose 5-phosphate (small molecule) up-regulates the quantity of [this small molecule] as its precursor.
  Evidence (PMID 34775382; Homo sapiens): The reversible nonoxidative phase starts with Ru5P that is transformed into ribose-5-phosphate (R5P) by ribulose-5-phosphate isomerase. R5P is an essential component of purine and pyrimidine nucleotides biosynthesis. Ru5P may also be converted into xylulose-5-phosphate by ribulose-5-phosphate-3-epimerase, which was reported to enhance glycolytic flux.

alpha-D-ribose 1-phosphate(2-) (small molecule) up-regulates the quantity of [this small molecule] as its precursor.
  Evidence (PMID 17804405; Homo sapiens): Phosphopentomutase catalyzes the conversion of the nucleoside breakdown products ribose 1-phosphate and deoxyribose 1-phosphate to the corresponding 5-phosphopentoses. The role of phosphopentomutase is to utilize ribose 1-phosphate and deoxyribose 1-phosphate, which are formed by purine nucleoside phosphorylase and uridine phosphorylase. Using catalytic efficiency as a criterion, PGM2 acted more than 10-fold better as a phosphopentomutase (both on deoxyribose 1-phosphate and on ribose 1-phosphate) than as a phosphoglucomutase.

PRPS1 (Ribose-phosphate pyrophosphokinase 1) down-regulates the quantity of [this small molecule] by chemical modification.
  Evidence (PMID 16939420; Homo sapiens): PRPP (phosphoribosylpyrophosphate) is an important metabolite essential for nucleotide synthesis and PRS (PRPP synthetase) catalyses synthesis of PRPP from R5P (ribose 5-phosphate) and ATP.

PRPS2 (Ribose-phosphate pyrophosphokinase 2) down-regulates the quantity of [this small molecule] by chemical modification.
  Evidence (PMID 16939420; Homo sapiens): PRPP (phosphoribosylpyrophosphate) is an important metabolite essential for nucleotide synthesis and PRS (PRPP synthetase) catalyses synthesis of PRPP from R5P (ribose 5-phosphate) and ATP.

TKT (Transketolase) down-regulates the quantity of [this small molecule] by chemical modification.
  Evidence (PMID 24929114; Homo sapiens): Transketolase (TK, EC 2.2.1.1) is the key rate-limiting enzyme of the non-oxidative branch of the pentose phosphate pathway of carbohydrate transformation. TKs (with the exception of the enzymes of mammalian origin) are characterized by broad substrate specificity. Xylulose 5-phosphate (X5P), fructose 6-phosphate (F6P), erythrulose 4-phosphate, and sedoheptulose 7-phosphate are typical donor substrates of TK; ribose 5-phosphate (R5P), glyceraldehyde 3-phosphate (G3P), and erythrose 4-phosphate are typical acceptor substrates.

Regulated entity: D-ribofuranose 5-phosphate(2-)
Identifier: CHEBI:78346